# Glycine regulon

Organism: Rhodobacter sphaeroides 2.4.1
Source: RegPrecise 3
Regulator type: RNA regulatory element
Size: 3 genes in 1 operons
Method: comparative genomics reconstruction; positions are relative to the first gene's start codon

Regulated operons:
Operon gcvT-gcvH-gcvP
  Element: GCCACAGGATCGGGA... at -229 (score 48.9); TCGAAGACTCTGGAG... at -141 (score 35.4)
  gcvT (RSP_2193): Aminomethyltransferase (glycine cleavage system T protein) (EC 2.1.2.10)
  gcvH (RSP_2194): Glycine cleavage system H protein
  gcvP (RSP_2195): Glycine dehydrogenase [decarboxylating] (glycine cleavage system P protein) (EC 1.4.4.2)

Biological process: Glycine metabolism
Effector: Glycine
Regulator family: RF00504
Regulog: Glycine - Rhodobacterales
